ADAMTS19 (Homo sapiens): relations recorded in Comparative Toxicogenomics Database
This database curates links between chemicals and genes. Its gene-to-gene pairs are inferred by rule, often only because both genes are linked to the same chemical, so the cited papers may not show a direct effect.

ADAMTS19 has its expression controlled by NOG [PMID 27188386].
ADAMTS19 is affected by 17beta-estradiol [PMID 31614463]; Aflatoxin B2 alpha [PMID 30157460]; aflatoxin B1 [PMID 27153756, 30157460]; all-trans-retinoic acid [PMID 21934132]; atrazine [PMID 22378314]; benzo[a]pyrene [PMID 27901495]; benzo[a]pyrene diol epoxide I [PMID 20382639]; benzo[e]pyrene [PMID 30157460]; bisphenol A [PMID 31601247]; dorsomorphin [PMID 27188386]; doxorubicin [PMID 29803840]; fulvestrant [PMID 31601247]; hydrogen peroxide [PMID 20044591]; methapyrilene [PMID 30157460]; methylmercury chloride [PMID 23179753, 26272509, 27188386]; panobinostat [PMID 26272509, 27188386]; pentanal [PMID 26079696]; propanal [PMID 26079696]; tebuconazole [PMID 30458266]; trichostatin A [PMID 24935251, 26272509, 27188386]; valproic acid [PMID 23179753, 24383497, 25979313, 26272509, 27188386]; vorinostat [PMID 27188386].